Organism: Rhizobium leguminosarum bv. trifolii (strain WSM2304)

Sub-pathway: CTP from UDP
Step 2 of 2: CTP synthase, gene pyrG (Rleg2_1832), UniProt B5ZPZ7, EC 6.3.4.2
  UTP + L-glutamine + ATP + H2O = CTP + L-glutamate + ADP + phosphate + 2 H(+) [RHEA:26426]
  L-glutamine + H2O = L-glutamate + NH4(+) [RHEA:15889]
  UTP + NH4(+) + ATP = CTP + ADP + phosphate + 2 H(+) [RHEA:16597]
  Regulation: Allosterically activated by GTP, when glutamine is the substrate; GTP has no effect on the reaction when ammonia is the substrate. The allosteric effector GTP functions by stabilizing the protein conformation that binds the tetrahedral intermediate(s) formed during glutamine hydrolysis. Inhibited by the product CTP, via allosteric rather than competitive inhibition.
  Function: Catalyzes the ATP-dependent amination of UTP to CTP with either L-glutamine or ammonia as the source of nitrogen. Regulates intracellular CTP levels through interactions with the four ribonucleotide triphosphates.
  Evidence for the pathway: by sequence model

Pathway: CTP biosynthesis via de novo pathway (pyrimidine metabolism) in Rhizobium leguminosarum bv. trifolii (strain WSM2304).
